A glycan

Properties
  Mass: 2006.8
  Composition: (Gal)3 (GlcNAc)5 (Man)3

This glycan is (Gal)3 (GlcNAc)5 (Man)3.
KEGG glycan G02201

Cross-references
  CCSD
  GlyTouCan: G82761BO
  JCGGDB: JCGG-STR009275
